Cartilage_development
Type: phenotype
Organism: Homo sapiens
Identifier: SIGNOR-PH75

Curated causal relations that act on it:
1. GDF5 (Growth/differentiation factor 5) up-regulates Cartilage_development (phenotype) (indirect).
  Evidence (PMID 21976273; Homo sapiens): Growth and differentiation factor 5 (GDF5), a member of the bone morphogenetic protein (BMP) family, is essential for cartilage, bone, and joint formation.